ELAC2 (Homo sapiens): relations recorded in Comparative Toxicogenomics Database
This database curates links between chemicals and genes. Its gene-to-gene pairs are inferred by rule, often only because both genes are linked to the same chemical, so the cited papers may not show a direct effect.

ELAC2 has its expression controlled by ESR1 [PMID 15223131]; FGF2 [PMID 37664457].
ELAC2 has its state changed by OGA.
ELAC2 is affected by 1-chloro-2,4-dinitrobenzene; 17beta-estradiol [PMID 15223131]; 17beta-hydroxy-17-methylestra-4,9,11-trien-3-one [PMID 17010196]; Arsenic [PMID 25304211]; Arsenic Trioxide [PMID 20458559]; FR900359 [PMID 37730182]; Lactic Acid [PMID 30851411]; Resveratrol [PMID 23557933]; acrolein [PMID 32699268]; acrylamide [PMID 32763439]; all-trans-retinoic acid [PMID 23724009, 33167477]; alpha phellandrene [PMID 25075043]; alpha-pinene [PMID 32699268]; benzo[a]pyrene [PMID 27901495, 30157460]; bisphenol A [PMID 15223131, 30816183, 37567409]; caffeine [PMID 35688186]; copper(II) chloride [PMID 17211630]; copper(II) sulfate [PMID 19549813]; coumarin [PMID 35688186]; enzyme inhibitor [PMID 23301498]; ivermectin [PMID 32959892]; nickel atom [PMID 23195993]; ozone [PMID 32699268]; paracetamol [PMID 21420995]; potassium chromate [PMID 22714537].
ELAC2 is affected by ribonucleotide; sodium arsenite [PMID 34032870]; temozolomide [PMID 31758290]; valproic acid [PMID 17292431, 25979313]; volatile organic compound [PMID 32699268].